# Ceforanide
KEGG compound C06884

## Properties
- Formula: C20H21N7O6S2
- Exact mass: 519.0995
- Mol weight: 519.56

## Comment
- Same as: D00259

## Cross-references
- CAS: 60925-61-3
- PubChem: 9101
- ChEBI: 3495
- J-GLOBAL: J39.141G
